Relations of Homo sapiens SCN1B in Comparative Toxicogenomics Database, through Pathway Commons
Gene-to-gene relations here were derived automatically, often by joining two papers through a shared chemical. They need not mean that one gene acts on the other.

SCN1B has its state changed by ABCB1 [PMID 8001500, 10580886, 15922564].
SCN1B is affected by CGP 52608 [PMID 28238834]; N(alpha)-methyl-L-tryptophan [PMID 31054353]; S-(1,2-dichlorovinyl)-L-cysteine [PMID 33725128, 35811015]; acetylsalicylic acid [PMID 11906190]; acrylamide [PMID 28959563, 32763439]; benzo[a]pyrene [PMID 27901495, 30157460]; calcitriol [PMID 21592394]; cobalt dichloride [PMID 19320972, 19376846]; cyclosporin A [PMID 20106945]; doxorubicin [PMID 29803840]; hydroquinone O-beta-D-glucopyranoside [PMID 17103032]; lipopolysaccharide [PMID 35811015]; paracetamol [PMID 22230336]; phenytoin [PMID 15922564]; silicon dioxide [PMID 25895662]; sodium arsenite [PMID 28589171]; testosterone [PMID 21592394]; tris(2-butoxyethyl) phosphate [PMID 29024780]; urethane [PMID 28818685].
SCN1B is in a complex with RORA; SCN3A.